SBML model, repository sybila/bn-ck-analysis: Oxidative Stress Pathway

Publication: PMID 23134720

Oxidative stress is a consequence of normal and abnormal cellular metabolism and is linked to the development of human diseases. The effective functioning of the pathway responding to oxidative stress protects the cellular DNA against oxidative damage; conversely the failure of the oxidative stress response mechanism can induce aberrant cellular behavior leading to diseases such as neurodegenerative disorders and cancer. Thus, understanding the normal signaling present in oxidative stress response pathways and determining possible signaling alterations leading to disease could provide us with useful pointers for therapeutic purposes. Using knowledge of oxidative stress response pathways from the literature, we developed a Boolean network model whose simulated behavior is consistent with earlier experimental observations from the literature. Concatenating the oxidative stress response pathways with the PI3-Kinase-Akt pathway, the oxidative stress is linked to the phenotype of apoptosis, once again through a Boolean network model. Furthermore, we present an approach for pinpointing possible fault locations by using temporal variations in the oxidative stress input and observing the resulting deviations in the apoptotic signature from the normally predicted pathway. Such an approach could potentially form the basis for designing more effective combination therapies against complex diseases such as cancer. RESULTS: In this paper, we have developed a Boolean network model for the oxidative stress response. This model was developed based on pathway information from the current literature pertaining to oxidative stress. Where applicable, the behaviour predicted by the model is in agreement with experimental observations from the published literature. We have also linked the oxidative stress response to the phenomenon of apoptosis via the PI3k/Akt pathway. CONCLUSIONS: It is our hope that some of the additional predictions here, such as those pertaining to the oscillatory behaviour of certain genes in the presence of oxidative stress, will be experimentally validated in the near future. Of course, it should be pointed out that the theoretical procedure presented here for pinpointing fault locations in a biological network with feedback will need to be further simplified before it can be even considered for practical biological validation.

Compartments: extracellular; cytosol

Species
- Stress: symbol S_17; in extracellular; fixed. Oxidative Stess
- ARE: symbol S_1; in cytosol; initial 0; levels 0-1. anti-oxidant response element
- p53: symbol S_2; in cytosol; initial 0; levels 0-1. Tumor protein p53[Homo sapiens(human)]
- PTEN: symbol S_3; in cytosol; initial 0; levels 0-1. Phosphatase and tensin homolog Also known as: Phosphatidylinositol 3,4,5-trisphosphate 3-phosphatase and dual-specificity protein phosphatase PTEN UniProt ID: P60484
- Bad: symbol S_4; in cytosol; initial 0; levels 0-1. Bcl2 antagonist of cell death Uniprot ID: Q92934 Gene Name: BAD Gene ID: 572
- PIP2: symbol S_5; in cytosol; initial 0; levels 0-1. Phosphatidylinositol-4,5-biphosphate Molecular Formula: C9
- Ras: symbol S_6; in cytosol; initial 0; levels 0-1. Ras-like Protein UniProt Accession ID: P0CQ42
- PI3K: symbol S_7; in cytosol; initial 0; levels 0-1. phosphoinositide-3-kinase catalytic, alpha polypeptide (PIK3CA) UniProt Accession ID: P42336 catalytic, beta polypeptide (PIK3CB) UniProt Accessio
- Keap1: symbol S_8; in cytosol; initial 0; levels 0-1. Kelch-Like ECH-Associated Protein 1 UniProt AccessionID: Q14145
- ATM: symbol S_9; in cytosol; initial 0; levels 0-1. Serine-protein kinase ATM, Ataxia-telangiectasia, mutated (ATM) UniProt ID: Q13315
- PKC: symbol S_10; in cytosol; initial 0; levels 0-1. The protein kinase c family consists of 15 isozymes in humans [49]. Protein Kinase C alpha Uniprot ID: P17252 Gene Name: PRKCA Gene ID:5578
- Akt: symbol S_11; in cytosol; initial 0; levels 0-1. v-akt murine thymoma viral oncogene homolog 1 [Homo sap
- Bcl2: symbol S_12; in cytosol; initial 0; levels 0-1. B-Cell CLL/lymphoma 2 UniProt ID: P10415 Gene Name: BCL2 Gene ID: 596
- PIP3: symbol S_13; in cytosol; initial 0; levels 0-1. Phosphatidylinositol (3,4,5)-triphosphate.
- GSK3b: symbol S_14; in cytosol; initial 0; levels 0-1. Glycogen synthase kinase-3 beta UniProt AccessionID: P49841
- ROS: symbol S_15; in cytosol; initial 0; levels 0-1. Represents reactive oxygen intermediaries/species.
- Nrf2: symbol S_16; in cytosol; initial 0; levels 0-1. Nuclear factor erythroid 2-related factor 2 UniProt AccessionID: Q16236
- Mdm2: symbol S_18; in cytosol; initial 0; levels 0-1. MDM2 oncogene, E3 ubiquitin protein ligase [Homo sapiens (human)]
- Bach1: symbol S_19; in cytosol; initial 0; levels 0-1. BTB and CNC Homology 1, Basic Leucine Zipper Transcription Factor 1 (BACH1) UniProt AccessionID: O14867

Logical rules
- ARE: level 1 if S_16 = 1 and not (S_14 = 1 or S_19 = 1 or S_1 = 1); otherwise 0
   inputs: Nrf2 (activates), ARE (inhibits), GSK3b (inhibits), Bach1 (inhibits)
   ARE is activated by Nrf2 and inhibited by Bach1 or GSK3-beta or ARE.
- p53: level 1 if S_9 = 1 and not (S_18 = 1); otherwise 0
   inputs: Mdm2 (inhibits), ATM (activates)
   p53 is activavted by ATM and inihibited by Mdm2.
- PTEN: level 1 if not (S_15 = 1); otherwise 0
   inputs: ROS (inhibits)
   PTEN is inhibited by ROS.
- Bad: level 1 if not (S_11 = 1); otherwise 0
   inputs: Akt (inhibits)
   Akt inhibits Bad.
- PIP2: level 1 if S_7 = 1; otherwise 0
   inputs: PI3K (activates)
   PI3K activates PIP2
- Ras: level 1 if S_15 = 1; otherwise 0
   inputs: ROS (activates)
   Ras is activated by ROS.
- PI3K: level 1 if S_6 = 1; otherwise 0
   inputs: Ras (activates)
   Ras activates PI3K
- Keap1: level 1 if S_16 = 1 and not (S_19 = 1) or S_8 = 1 and not (S_19 = 1); otherwise 0
   inputs: Nrf2 (activates), Keap1 (activates), Bach1 (inhibits)
   Keap 1 is activated by Nrf2 or Keap1. Bach1 inactivates Keap1.
- ATM: level 1 if S_15 = 1; otherwise 0
   inputs: ROS (activates)
   ROS activates ATM.
- PKC: level 1 if S_15 = 1 and (not (S_1 = 1) or not (S_1 = 1)); otherwise 0
   inputs: ARE (inhibits), ROS (activates)
   PKC is activated by ROS when ARE is inactive.
- Akt: level 1 if S_13 = 1; otherwise 0
   inputs: PIP3 (activates)
   Akt is activated by PIP3_345.
- Bcl2: level 1 if not (S_2 = 1 or S_4 = 1); otherwise 0
   inputs: p53 (inhibits), Bad (inhibits)
   BCL2 is activated by p53 and inhibited by Bad.
- PIP3: level 1 if S_5 = 1 and not (S_3 = 1); otherwise 0
   inputs: PTEN (inhibits), PIP2 (activates)
   PIP3 is generated from PIP2 and inhibited by PTEN.
- GSK3b: level 1 if not (S_11 = 1); otherwise 0
   inputs: Akt (inhibits)
   GSK3b is inhibited by Akt.
- ROS: level 1 if S_17 = 1 and not (S_1 = 1); otherwise 0
   inputs: ARE (inhibits), Stress (activates)
   ROS is activated via Stress, and inhibited by ARE.
- Nrf2: level 1 if S_10 = 1 or S_11 = 1 or not (S_8 = 1 or S_11 = 1 or S_10 = 1); otherwise 0
   inputs: Keap1 (inhibits), Akt (activates), PKC (activates)
   Nrf2 is activated by Akt and PKC. Nrf2 is inhibited by Keap1.
- Mdm2: level 1 if S_11 = 1 and not (S_9 = 1) or S_2 = 1 and not (S_9 = 1); otherwise 0
   inputs: p53 (activates), Akt (activates), ATM (inhibits)
   Mdm2 is activated by Akt or p53 and inihibited by ATM.
- Bach1: level 1 if not (S_15 = 1); otherwise 0
   inputs: ROS (inhibits)
   Bach1 is inhibited by ROS.